10-methylstearate biosynthesis (MetaCyc pathway; reactions matched in BKMS-react)

-  (EC 2.1.1): oleate + S-adenosyl-L-methionine = 10-methylideneoctadecanoate + S-adenosyl-L-homocysteine + H+
   note: natural substrates
   ids: MetaCyc RXN-21608
-  (EC 1.3.1): 10-methylstearate + NADP+ = 10-methylideneoctadecanoate + NADPH + H+
   note: natural substrates
   ids: MetaCyc RXN-21609
Gene names in square brackets are Swiss-Prot proteins with that EC number.